EC 3.4.21.102: C-terminal processing peptidase (BRENDA) (part 1 of 2)

Protein in Escherichia coli: studied in [Keiler 1998, Beebe 2000, Keiler 1996, Keiler 1995a, Silber 1992, Tadokoro 2004]; prc (P23865) [Keiler 1995b]
Reaction and mechanism in Escherichia coli: the enzyme shows specific recognition of a C-terminal tripeptide, Xaa-Yaa-Zaa, in which Xaa is preferably Ala or Leu, Yaa is preferably Ala or Tyr, and Zaa is preferably Ala, but then cleaves at a variable distance from the C-terminus. A typical cleavage is -Ala-Ala-/-Arg-Ala-Ala-Lys-Glu-Asn-Tyr-Ala-Leu-Ala-Ala. In the plant chloroplast, the enzyme removes the C-terminal extension of the D1 polypeptide of photosystem II (substrate recognition site is located between amino acids 206 and 334 where there is also a putative PDZ domain) [Beebe 2000]
Natural substrates and products in Escherichia coli: Protein + H2O -> ? (endogenous cleavage of proteins with hydrophobic or nonpolar residues at their C-terminal postions. Ala is preferred at the C-terminus, Ala or Tyr at the penultimate position, and Ala or Leu at the third position from the end. The cleavage site specificity is broad, with Ala, Ser, Val, and to a lesser extent Ile, Leu, Lys or Arg, preferred at the P1 position, and these same residues plus Met, Tyr, or Trp in P1' position.) [Keiler 1998]; Protein + H2O -> ? (Tsp is a component of the ssrA RNA protein-tagging pathway for the removal of incorrectly synthesized proteins) [Keiler 1998]; Protein + H2O -> ? [Beebe 2000, Keiler 1996, Keiler 1995a, Keiler 1995b, Silber 1992]; NIpI protein + H2O -> ? (processing of wild-type substrate and mutants lacking up to 11 amino acids of the C-terminus in vivo, a mutant NIpI protein lacking 12 C-terminal amino acids is not processed, overview, the enzyme activates the substrate) [Tadokoro 2004]
Substrates and products in Escherichia coli: Protein + H2O -> ? (endogenous cleavage of proteins with hydrophobic or nonpolar residues at their C-terminal positions. Ala is preferred at the C-terminus, Ala or Tyr at the penultimate position, and Ala or Leu at the third postion from the end. The cleavage site specificity is broad, with Ala, Ser, Val, and to a lesser extent Ile, Leu, Lys or Arg, preferred at the P1 position, and these same residues plus Met, Tyr, or Trp in P1' position) [Keiler 1998]; 2N-[[(1-sulfono-5-naphthyl)amino]ethyl]aminosuccinyl-Ala-Ala-Arg-Ala-Ala-[Nepsilon-[4-[4-(dimethylamino)phenylazo]benzoyl]lysyl]-(6-aminocaproyl)2-Glu-Asn-Tyr-Ala-Leu-Ala-Ala + H2O -> 2N-[[(1-sulfono-5-naphthyl)amino]ethyl]aminosuccinyl-Ala-Ala + Arg-Ala-Ala-[Nepsilon-[4-[4-(dimethylamino)phenylazo]benzoyl]lysyl]-(6-aminocaproyl)2-Glu-Asn-Tyr-Ala-Leu-Ala-Ala [Beebe 2000]; cytochrome-b562-WVAAA + H2O -> ? (cytochrome b562 with a C-terminal attachment, fast hydrolysis) [Keiler 1996]; cytochrome-b562-WVAAK + H2O -> ? (cytochrome b562 with a C-terminal attachment, no hydrolysis) [Keiler 1996]; cytochrome-b562-WVAAV + H2O -> ? (cytochrome b562 with a C-terminal attachment, slow hydrolysis) [Keiler 1996]; cytochrome-b562-WVAGA + H2O -> ? (cytochrome b562 with a C-terminal attachment, slow hydrolysis) [Keiler 1996]; cytochrome-b562-WVAYA + H2O -> ? (cytochrome b562 with a C-terminal attachment, fast hydrolysis) [Keiler 1996]; cytochrome-b562-WVLAA + H2O -> ? (cytochrome b562 with a C-terminal attachment, fast hydrolysis) [Keiler 1996]; cytochrome-b562-WVQAA + H2O -> ? (cytochrome b562 with a C-terminal attachment, slow hydrolysis) [Keiler 1996]; Ac-WARAAARAAARBAAB + H2O -> ? (i.e. peptide BAS9) [Keiler 1995a]; Ac-WARAAARAAARBGGB + H2O -> ? (i.e. peptide BAS10) [Keiler 1995a]; Arc repressor + H2O -> ? (C-terminal sequence: GRIGA, endoproteolyric cleavage) [Keiler 1995a]; variant of the lambda repressor + H2O -> ? (C-terminal sequence: WVAAA, endoproteolytic cleavage) [Keiler 1995a, Keiler 1995b]; NIpI protein + H2O -> ? (processing of wild-type substrate and mutants lacking up to 11 amino acids of the C-terminus, a mutant NIpI protein lacking 12 C-terminal amino acids is not processed, overview) [Tadokoro 2004]
Metals and ions in Escherichia coli: CaCl2 (activation) [Silber 1992]; CoCl2 (activation) [Silber 1992]; MnCl2 (activation) [Silber 1992]
Inhibitors (-) in Escherichia coli: CuSO4 [Silber 1992]; FeCl3 [Silber 1992]; ZnSO4 [Silber 1992]
KM in Escherichia coli: 0.0044 mM for 2N-[[(1-sulfono-5-naphthyl)amino]ethyl]aminosuccinyl-Ala-Ala-Arg-Ala-Ala-[Nepsilon-[4-[4-(dimethylamino)phenylazo]benzoyl]lysyl]-(6-aminocaproyl)2-Glu-Asn-Tyr-Ala-Leu-Ala-Ala (wild-type enzyme) [Beebe 2000]; 0.0095 mM for 2N-[[(1-sulfono-5-naphthyl)amino]ethyl]aminosuccinyl-Ala-Ala-Arg-Ala-Ala-[Nepsilon-[4-[4-(dimethylamino)phenylazo]benzoyl]lysyl]-(6-aminocaproyl)2-Glu-Asn-Tyr-Ala-Leu-Ala-Ala (mutant V229Q) [Beebe 2000]; 0.0111 mM for 2N-[[(1-sulfono-5-naphthyl)amino]ethyl]aminosuccinyl-Ala-Ala-Arg-Ala-Ala-[Nepsilon-[4-[4-(dimethylamino)phenylazo]benzoyl]lysyl]-(6-aminocaproyl)2-Glu-Asn-Tyr-Ala-Leu-Ala-Ala (mutant V229E) [Beebe 2000]; 0.035 mM for Ac-WARAAARAAARBAAB [Keiler 1995a]; 0.05 mM for Arc repressor [Keiler 1995a]
kcat in Escherichia coli: 0.05 s-1 for 2N-[[(1-sulfono-5-naphthyl)amino]ethyl]aminosuccinyl-Ala-Ala-Arg-Ala-Ala-[Nepsilon-[4-[4-(dimethylamino)phenylazo]benzoyl]lysyl]-(6-aminocaproyl)2-Glu-Asn-Tyr-Ala-Leu-Ala-Ala (wild-type enzyme, mutants V229Q, V229E) [Beebe 2000]; 0.19 s-1 for Arc repressor [Keiler 1995a]; 3.7 s-1 for Ac-WARAAARAAARBAAB [Keiler 1995a]
Localisation in Escherichia coli: periplasm [Keiler 1998, Keiler 1996, Tadokoro 2004]
Variants in Escherichia coli: deletion of N-terminal amino acids 206-660, and deletion of C-terminal amino acids 1-334, both peptides are efficiently labelled by a competitive inhibitor of the enzyme marked with photoaffinity lable [Beebe 2000]; V229E (increased Km for 2N-[[(1-sulfono-5-naphthyl)amino]ethyl]aminosuccinyl-Ala-Ala-Arg-Ala-Ala-[Nepsilon-[4-[4-(dimethylamino)phenylazo]benzoyl]lysyl]-(6-aminocaproyl)2-Glu-Asn-Tyr-Ala-Leu-Ala-Ala) [Beebe 2000]; V229Q (increased Km for 2N-[[(1-sulfono-5-naphthyl)amino]ethyl]aminosuccinyl-Ala-Ala-Arg-Ala-Ala-[Nepsilon-[4-[4-(dimethylamino)phenylazo]benzoyl]lysyl]-(6-aminocaproyl)2-Glu-Asn-Tyr-Ala-Leu-Ala-Ala) [Beebe 2000]; D369A (hydrolysis of the 105 variant of N-terminal domain of lambda repressor) [Keiler 1995b]; D441A (no hydrolysis of the 105 variant of N-terminal domain of lambda repressor) [Keiler 1995b]; D441N (hydrolysis of the 105 variant of N-terminal domain of lambda repressor) [Keiler 1995b]; D505A (hydrolysis of the 105 variant of N-terminal domain of lambda repressor) [Keiler 1995b]; E433A (no hydrolysis of the 105 variant of N-terminal domain of lambda repressor) [Keiler 1995b]; E449A (hydrolysis of the 105 variant of N-terminal domain of lambda repressor) [Keiler 1995b]; G375A (no hydrolysis of the 105 variant of N-terminal domain of lambda repressor) [Keiler 1995b]; G376A (no hydrolysis of the 105 variant of N-terminal domain of lambda repressor) [Keiler 1995b]; H19A (hydrolysis of the 105 variant of N-terminal domain of lambda repressor) [Keiler 1995b]; H203A (hydrolysis of the 105 variant of N-terminal domain of lambda repressor) [Keiler 1995b]; H34A (hydrolysis of the 105 variant of N-terminal domain of lambda repressor) [Keiler 1995b]; H553A (hydrolysis of the 105 variant of N-terminal domain of lambda repressor) [Keiler 1995b]; H60A (hydrolysis of the 105 variant of N-terminal domain of lambda repressor) [Keiler 1995b]; K455A (no hydrolysis of the 105 variant of N-terminal domain of lambda repressor) [Keiler 1995b]; K455R (no hydrolysis of the 105 variant of N-terminal domain of lambda repressor) [Keiler 1995b]; R371A (hydrolysis of the 105 variant of N-terminal domain of lambda repressor) [Keiler 1995b]; R444A (hydrolysis of the 105 variant of N-terminal domain of lambda repressor) [Keiler 1995b]; S372A (hydrolysis of the 105 variant of N-terminal domain of lambda repressor) [Keiler 1995b]; S428A (hydrolysis of the 105 variant of N-terminal domain of lambda repressor) [Keiler 1995b]; S430A (no hydrolysis of the 105 variant of N-terminal domain of lambda repressor) [Keiler 1995b]
Variants in Escherichia coli: S430C (hydrolysis of the 105 variant of N-terminal domain of lambda repressor) [Keiler 1995b]; S432A (hydrolysis of the 105 variant of N-terminal domain of lambda repressor) [Keiler 1995b]; T452A (no hydrolysis of the 105 variant of N-terminal domain of lambda repressor) [Keiler 1995b]
Subunits in Escherichia coli: x * 75000-80000, SDS-PAGE, x * 75000, mass spectrometry [Beebe 2000]; monomer (sedimentation equilibrium sequence of cDNA) [Keiler 1995a]; monomer (1 * 82000, SDS-PAGE) [Silber 1992]
Molecular weight in Escherichia coli: 75000 Da (x * 75000-80000, SDS-PAGE, x * 75000, mass spectrometry) [Beebe 2000]; 75000-80000 Da (the enzyme possesses an N-terminal domain, a PDZ domain and a C-terminal catalytic domain) [Beebe 2000]; 75000 Da (TspH6, enzyme protein with six additional His residues at the C-terminus, calculation from sequence of cDNA) [Keiler 1995a]; 78500 Da (TspH6, enzyme protein with six additional His residues at the C-terminus, sedimentation equilibrium) [Keiler 1995a]; 74320 Da (calculation from sequence of cDNA) [Silber 1992]; 75000 Da (mass spectrometry) [Silber 1992]; 82000 Da (1 * 82000, SDS-PAGE) [Silber 1992]
Storage in Escherichia coli: -80°C, 20 mM Tris-HCl, pH 7.9, 1 M imidazole, 0.5 M NaCl, 33% glycerol [Beebe 2000]; 4°C, prolonged storage, proteolytic cleavage into two fragments of 50000 and 25000 Da [Beebe 2000]
Purification in Escherichia coli: wild-type and mutant enzyme [Beebe 2000]
Names used in Escherichia coli: Prc protease [Tadokoro 2004]

Protein in Spinacia oleracea: studied in [Inagaki 1996, Yamamoto 2001, Yamamoto 1998, Taguchi 1995, Spetea 1999, Spetea 2000, Duff 2007, Zhang 2011]
Natural substrates and products in Spinacia oleracea: Protein + H2O -> ? [Inagaki 1996, Yamamoto 2001]; pre-D1 protein + H2O -> D1 protein + peptide (catalyzes the conversion of the nascent pre-D1 (pD1) protein into the active form of D1 by cleaving the 9 C-terminal residues in spinach, required to maintain the function of the photosystem II complex) [Duff 2007]; D1 polypeptide of photosystem II + H2O -> ? [Zhang 2011]
Substrates and products in Spinacia oleracea: C-terminal 19 amino acids of preD1 protein + H2O -> pre-peptide of D1 + oligomer of 11 amino acids (replacement of Ala at the cleaving site by Gly, Val, Pro reduces the rate of proteolysis to 50, 30 and 0% of the control) [Yamamoto 2001]; D1 polypeptide of photosystem II + H2O -> ? [Yamamoto 2001, Spetea 1999]; D1 polypeptide of photosystem II + H2O investigation of substrate recognition sites; products: (not stated) [Yamamoto 1998]; D1 polypeptide of photosystem II + H2O -> ? (enzymatic cleavage occurs on the C-terminal site of Ala344) [Taguchi 1995]; D1 polypeptide of photosystem II + H2O -> ? (investigation of substrate recognition sites) [Taguchi 1995]; F-24 peptide + H2O -> ? (peptide substrate comprising the 24 C-terminal residues of spinach pre-D1 protein, N-terminally fluorescence-labeled with a fluorescein isothiocyanate group) [Duff 2007]; SP-4 peptide + H2O -> ? (peptide substrate comprising the 16 C-terminal residues of spinach pre-D1 protein with an inserted Lys between position 6 and 7 from the C-terminus, the Lys is fluorescence-labeled with a fluorescein isothiocyanate group at the epsilon-amino function, N-terminally biotin-labeled) [Duff 2007]
Activators (+) in Spinacia oleracea: GTP (the nucleotide hydrolyis probably provides energy necessary for unfolding of the D1 protein and its N-terminal 23-kDa fragments because both of these substrates contain large loops connecting trans-membrane helices that may hide proteolytic sites) [Spetea 1999]; GTP (enhances activity of proteolytic system) [Spetea 2000]; degradation of D1 protein of photosystem II is enhanced by more than 2.5fold following preillumination of thylakoids [Spetea 2000]
Inhibitors (-) in Spinacia oleracea: insensitive to penem; not inhibitory: phenylmethylsulfonyl fluoride, diisopropyl fluorophosphate, chymostatin, penem, pepstatin A, 2-mercaptoethanol, N-ethylmaleimide, EDTA, 1,10-phenanthroline [Yamamoto 2001]; oligopeptides with 24 residues corresponding to the substrate with replacements of Asp342 [Taguchi 1995]; complex inhibitors belonging to the substance classes rhodanine dimer, ketoheterocycles, CF3 peptides, and imidazoles were studied, application of inhibitors to the leaves of Arabidopsis thaliana causes lesions, over expression of CtpA results in enhanced resistance to inhibitor treatment [Duff 2007]
IC50 in Spinacia oleracea: IC values in the micromolar range found for the effective inhibitors [Duff 2007]
KM in Spinacia oleracea: 0.3 mM for C-terminal 19 amino acids of preD1 protein (pH 7.7, 25°C) [Yamamoto 2001]
Localisation in Spinacia oleracea: thylakoid (synthesized in the cytosol and translocated to the lumenal space of the thylakoids) [Inagaki 1996]; membrane (thylakoid membrane) [Spetea 1999]; thylakoid (thylakoid membrane) [Spetea 1999]; thylakoid [Spetea 2000]
Source tissue in Spinacia oleracea: leaf [Inagaki 1996, Spetea 1999]
Post-translational modification in Spinacia oleracea: proteolytic modification (the enzyme contains both, a transit peptide and a signal sequence) [Inagaki 1996]
Subunits in Spinacia oleracea: monomer (1 * 45000) [Inagaki 1996]; x * 47000, SDS-PAGE [Yamamoto 2001]; x * 45000, SDS-PAGE [Zhang 2011]
Molecular weight in Spinacia oleracea: 45000 Da [Inagaki 1996]; 47000 Da (x * 47000, SDS-PAGE) [Yamamoto 2001]; 45000 Da (x * 45000, SDS-PAGE) [Zhang 2011]
pH optimum in Spinacia oleracea: 7.5-8 (strong dependence on pH-value) [Yamamoto 2001]
Cloning in Spinacia oleracea: expression in Escherichia coli [Yamamoto 2001]; overexpression in Escherichia coli [Yamamoto 2001]; overexpressed in Arabidopsis thaliana, expressed as His-tag fusion protein in Escherichia coli [Duff 2007]; expressed in Escherichia coli BL21(DE3) cells [Zhang 2011]
Purification in Spinacia oleracea: recombinant protein [Yamamoto 2001]; partially purified from spinach, recombinant protein from Escherichia coli using His-tag [Duff 2007]; Ni-NTA affinity column chromatography and Superdex 75 gel filtration [Zhang 2011]
Application in Spinacia oleracea: agriculture (potential target for the discovery of a general broad-spectrum herbicide) [Duff 2007]
Names used in Spinacia oleracea: carboxyterminal processing protease of D1 protein [Duff 2007]; CtpA [Duff 2007, Zhang 2011]; carboxyl terminal processing protease of D1 protein [Zhang 2011]

Protein in Synechocystis sp.: PCC 6803 [Shestakov 1994]; PCC 6803; strain PCC 6803 [Inagaki 2001]; studied in [Kanervo 2003, Ivleva 2000]; strain PCC 6803, ORFs SLL2008 and SLL2009 encoding the C- and N-terminal enzyme part, respectively [Richter 2005]; ctpA (Q55669) [Yokono 2012]
Reaction and mechanism in Synechocystis sp.: the enzyme shows specific recognition of a C-terminal tripeptide, Xaa-Yaa-Zaa, in which Xaa is preferably Ala or Leu, Yaa is preferably Ala or Tyr, and Zaa is preferably Ala, but then cleaves at a variable distance from the C-terminus. A typical cleavage is -Ala-Ala-/-Arg-Ala-Ala-Lys-Glu-Asn-Tyr-Ala-Leu-Ala-Ala. In the plant chloroplast, the enzyme removes the C-terminal extension of the D1 polypeptide of photosystem II (reaction mechanism, process model, substrate recognition, overview) [Richter 2005]
Natural substrates and products in Synechocystis sp.: Protein + H2O -> ? [Shestakov 1994, Inagaki 2001]; broad substrate specificity, the stromal processing peptidase has a function in the chloroplast import pathway by cleaving the N-terminal transit peptide of pre-proteins translocated from the cytosol, overview [Richter 2005]
Substrates and products in Synechocystis sp.: D1 polypeptide of photosystem II + H2O -> ? (determination of the catalytic important residues) [Inagaki 2001]; D1 polypeptide of photosystem II + H2O -> ? (removal of the C-terminal extension) [Inagaki 2001]; D1 polypeptide of photosystem II + H2O -> ? [Kanervo 2003]; D1 polypeptide of photosystem II + H2O -> (not stated) [Ivleva 2000]; substrate recognition by specific protein-protein interaction, endoprotease activity, overview [Richter 2005]
Metals and ions in Synechocystis sp.: Zn2+ (the enzyme contains a HXXEH zinc-binding motif) [Richter 2005]
Specific activity in Synechocystis sp.: reaction both in darkness and in light [Kanervo 2003]
Localisation in Synechocystis sp.: thylakoid [Richter 2005]
Variants in Synechocystis sp.: D149A (very little protein detectable, processing of D1 protein of photosystem II takes place) [Inagaki 2001]; D253A (no processing of D1 protein of photosystem II) [Inagaki 2001]; D376A (very little protein detectable, processing of D1 protein of photosystem II takes place) [Inagaki 2001]; E316A (no processing of D1 protein of photosystem II) [Inagaki 2001]; E316Q (no photoautotrophic growth of cells) [Inagaki 2001]; K338A (no processing of D1 protein of photosystem II) [Inagaki 2001]; K338H (no photoautotrophic growth of cells) [Inagaki 2001]; K338R (no photoautotrophic growth of cells) [Inagaki 2001]; deletion of enzyme gene, no processing of D1 protein of photosystem II, no photoautotrophic growth of cells [Inagaki 2001]; R198A (very little protein detectable, processing of D1 protein of photosystem II takes place) [Inagaki 2001]; R255A (no processing of D1 protein of photosystem II) [Inagaki 2001]; R255H (no photoautotrophic growth of cells) [Inagaki 2001]; S313A (no processing of D1 protein of photosystem II) [Inagaki 2001]; V205M/G282C (mutations mimic Prochlorococcus marinus D1 protein in mutant background accumulating divinyl chlorophyll. Energy transfer in CP47 is interrupted in photosystem II containing divinyl chlorophylls. The V205M/G282C mutation does not recover the energy transfer pathway in CP47, instead, the mutation allows the excitation energy transfer from CP43 to CP47, which neighbors in the photosystem II dimer) [Yokono 2012]
Subunits in Synechocystis sp.: x * 35000, SDS-PAGE [Kanervo 2003]
Molecular weight in Synechocystis sp.: 35000 Da (x * 35000, SDS-PAGE) [Kanervo 2003]
Cloning in Synechocystis sp.: ORFs SLL2008 and SLL2009 encoding the C- and N-terminal enzyme part, respectively, operon organization [Richter 2005]
Names used in Synechocystis sp.: CtpA [Inagaki 2001]; the enzyme probably belongs to the M16 peptidase family [Richter 2005]; SPP [Richter 2005]; stromal processing peptidase [Richter 2005]
Organism in Synechocystis sp.: strain PCC 6803 [Ivleva 2000]

Protein in Pisum sativum: studied in [Bowyeer 1992, Spetea 2000]; SPP (Q40983) [Richter 2003]; SPP (Q40983) (metalloendopeptidase; gene psa) [Richter 2005]
Reaction and mechanism in Pisum sativum: the enzyme shows specific recognition of a C-terminal tripeptide, Xaa-Yaa-Zaa, in which Xaa is preferably Ala or Leu, Yaa is preferably Ala or Tyr, and Zaa is preferably Ala, but then cleaves at a variable distance from the C-terminus. A typical cleavage is -Ala-Ala-/-Arg-Ala-Ala-Lys-Glu-Asn-Tyr-Ala-Leu-Ala-Ala. In the plant chloroplast, the enzyme removes the C-terminal extension of the D1 polypeptide of photosystem II (mechanism, transit peptide binding and removal are two separable steps of the reaction) [Richter 2003]; the enzyme shows specific recognition of a C-terminal tripeptide, Xaa-Yaa-Zaa, in which Xaa is preferably Ala or Leu, Yaa is preferably Ala or Tyr, and Zaa is preferably Ala, but then cleaves at a variable distance from the C-terminus. A typical cleavage is -Ala-Ala-/-Arg-Ala-Ala-Lys-Glu-Asn-Tyr-Ala-Leu-Ala-Ala. In the plant chloroplast, the enzyme removes the C-terminal extension of the D1 polypeptide of photosystem II (reaction mechanism, process model, substrate recognition, overview) [Richter 2005]
Natural substrates and products in Pisum sativum: broad substrate specificity, the stromal processing peptidase has a function in the chloroplast import pathway by cleaving the N-terminal transit peptide of pre-proteins translocated from the cytosol, overview [Richter 2005]; pre-LHCP protein + H2O -> LHCP protein + transit peptide [Richter 2005]
Substrates and products in Pisum sativum: D1 polypeptide of photosystem II + H2O -> ? [Bowyeer 1992]; substrate recognition by specific protein-protein interaction, endoprotease activity, overview [Richter 2005]
Metals and ions in Pisum sativum: Zn2+ (the enzyme contains a HXXEH zinc-binding motif, metalloendopeptidase) [Richter 2005]
Activators (+) in Pisum sativum: GTP (enhances activity of proteolytic system) [Spetea 2000]; degradation of D1 protein of photosystem II is enhanced by more than 2.5fold following preillumination of thylakoids [Spetea 2000]
Inhibitors (-) in Pisum sativum: insensitive to leupeptin, Nalpha-p-tosyl-L-Lys chloromethyl ketone, 1,10-phenanthroline [Bowyeer 1992]
Localisation in Pisum sativum: thylakoid (thylakoid lumen) [Bowyeer 1992]; thylakoid [Spetea 2000]; chloroplast stroma [Richter 2005]
Source tissue in Pisum sativum: leaf [Bowyeer 1992]
Post-translational modification in Pisum sativum: proteolytic modification (contains an transit peptide of 142 amino acids, precursor is proteolytically inactive) [Richter 2003]
Variants in Pisum sativum: E97Q (no enzymic activity, but binding of transit peptide is not disturbed) [Richter 2003]; H94L (no enzymic activity, but binding of transit peptide is not disturbed) [Richter 2003]; the [1-874] deletion mutant lacking the C-terminus is inactive [Richter 2005]
Subunits in Pisum sativum: x * 143000-145000, two isozymes [Richter 2005]
pH optimum in Pisum sativum: 6.5 [Bowyeer 1992]
Cloning in Pisum sativum: sequence analysis [Richter 2005]
Purification in Pisum sativum: partial [Bowyeer 1992]
Names used in Pisum sativum: SPP [Richter 2003, Richter 2005]; chloroplast processing enzyme [Richter 2005]; stromal processing peptidase [Richter 2005]

Protein in Arabidopsis thaliana: Accession number Y10477 [Chaal 1998]; SPP (O48870) [Richter 2005]; CTPA2 (O23614) [Che 2013]
Reaction and mechanism in Arabidopsis thaliana: the enzyme shows specific recognition of a C-terminal tripeptide, Xaa-Yaa-Zaa, in which Xaa is preferably Ala or Leu, Yaa is preferably Ala or Tyr, and Zaa is preferably Ala, but then cleaves at a variable distance from the C-terminus. A typical cleavage is -Ala-Ala-/-Arg-Ala-Ala-Lys-Glu-Asn-Tyr-Ala-Leu-Ala-Ala. In the plant chloroplast, the enzyme removes the C-terminal extension of the D1 polypeptide of photosystem II (reaction mechanism, process model, substrate recognition, overview) [Richter 2005]
Natural substrates and products in Arabidopsis thaliana: broad substrate specificity, overview, the stromal processing peptidase has a function in the chloroplast import pathway by cleaving the N-terminal transit peptide of pre-proteins translocated from the cytosol, overview, the enzyme is essential for plant survival, regulation of expression in vivo [Richter 2005]
Substrates and products in Arabidopsis thaliana: D1 polypeptide of photosystem II + H2O -> ? [Chaal 1998]; substrate recognition by specific protein-protein interaction, endoprotease activity, overview [Richter 2005]; D1 protein precursor + H2O -> mature D1 protein + ? [Che 2013]
Metals and ions in Arabidopsis thaliana: Zn2+ (the enzyme contains a HXXEH zinc-binding motif) [Richter 2005]
Function in Arabidopsis thaliana: physiological function (a mutant lacking CtpA retains all D1 protein in precursor form, confirming that CtpA is solely responsible for processing. A knockout Ctpa mutant is lethal under normal growth conditions but is viable with sucrose under low-light conditions. Viable plants show deficiencies in PSII and thylakoid stacking. The mutant retains both monomer and dimer forms of the PSII complexes that, although nonfunctional, contain both the core and extrinsic subunits. This mutant is also essentially devoid of PSII supercomplexes. A knock-down mutant expressing about 2% wild-type level of CtpA shows normal growth under low light but is stunted and accumulats D1 protein precursor under high light) [Che 2013]
Localisation in Arabidopsis thaliana: membrane (integral membrane protein) [Chaal 1998]; chloroplast stroma [Richter 2005]; chloroplast (chloroplast thylakoid lumen) [Che 2013]
Variants in Arabidopsis thaliana: downregulation of the enzyme by antisense technique in transgenic plants results in many lines with lethal seedlings [Richter 2005]
Molecular weight in Arabidopsis thaliana: 37900 Da (calculation from sequnce of cDNA) [Chaal 1998]
Cloning in Arabidopsis thaliana: single gene, sequence analysis, expression analysis [Richter 2005]
Names used in Arabidopsis thaliana: chloroplast processing enzyme [Richter 2005]; CPE [Richter 2005]; the enzyme probably belongs to the M16 peptidase family [Richter 2005]; SPP [Richter 2005]; stromal processing peptidase [Richter 2005]; At4g17740 [Che 2013]; carboxyl-terminal-processing peptidase 2 [Che 2013]; CtpA [Che 2013]

References:
[Keiler 1998] Keiler, K.C.; Sauer, R.T. Tsp protease (1998), Handbook of proteolytic enzymes (Barrett, A. J. , Rawlings, N. D. , Woessner, J. F. , eds. ) Academic Press, , 460-461.
[Beebe 2000] Beebe, K.D.; Shin, J.N.; Peng, J.; Chaudhury, C.; Khera, J.; Pei, D.H. Substrate recognition through a PDZ domain in tail-specific protease (2000), Biochemistry, 39, 3149-3155.
[Keiler 1996] Keiler, K.C.; Sauer, R.T. Sequence determinants of C-terminal substrate recognition by the Tsp protease (1996), J. Biol. Chem., 271, 2589-2593.
[Keiler 1995a] Keiler, K.C.; Silber, K.R.; Downard, K.M.; Papayannopoulos, I.A.; Biemann, K.; Sauer, R.T. C-terminal specific protein degradation: activity and substrate specificity of the Tsp protease (1995), Protein Sci., 4, 1507-1515.
[Keiler 1995b] Keiler, K.C.; Sauer, R.T. Identification of active site residues of the Tsp protease (1995), J. Biol. Chem., 270, 28864-28868.
[Silber 1992] Silber, K.R.; Keiler, K.C.; Sauer, R.T. Tsp: a tail-specific protease that selectively degrades proteins with nonpolar C termini (1992), Proc. Natl. Acad. Sci. USA, 89, 295-299.
[Shestakov 1994] Shestakov, S.V.; Anbudurai, P.R.; Stanbekova, G.E.; Gadzhiev, A.; Lind, L.K.; Pakrasi, H.B. Molecular cloning and characterization of the ctpA gene encoding a carboxy-terminal processing protease. Analysis of a spontanous photosystem II-deficient mutant strain of the cyanobacterium Synechocystis sp. PCC 6803 (1994), J. Biol. Chem., 269, 19354-19359.
[Inagaki 1996] Inagaki, N.; Yamamoto, Y.; Mori, H.; Satoh, K. Carboxy-terminal processing protease for the D1 precursor protein: cloning and sequencing of the spinach cDNA (1996), Plant Mol. Biol., 30, 39-50.
[Inagaki 2001] Inagaki, N.; Maitra, R.; Satoh, K.; Pakrasi, H.B. Amino acid residues that are critical for in vivo catalytic activity of CtpA, the carboxyl-terminus processing protease for the D1 protein of photosystem II (2001), J. Biol. Chem., 276, 30099-30105.
[Yamamoto 2001] Yamamoto, Y.; Inagaki, N.; Satoh, K. Overexpression and characterization of carboxyl-terminal processing protease for precursor D1 protein: regulation of enzyme-substrate interaction by molecular environments (2001), J. Biol. Chem., 276, 7518-7525.
[Bowyeer 1992] Bowyeer, J.R.; Packer, J.C.L.; McCormack, B.A.; Whitelegge, J.P.; Robinson, C.; Taylor, M.A. Carboxyl-terminal processing of the D1 protein and photoactivation of water-splitting photosystem II. Partial purification and characterization of the processing enzyme from Scendesmus obliquus and Pisum sativum (1992), J. Biol. Chem., 267, 5424-5433.
[Yamamoto 1998] Yamamoto, Y.; Satoh, K. Competitive inhibition analysis of the enzyme-substrate interaction in the carboxy-terminal processing of the precursor D1 protein of photosystem II reaction center using substituted oligopeptides (1998), FEBS Lett., 430, 261-265.
[Taguchi 1995] Taguchi, F.; Yamamoto, Y.; Satoh, K. Recognition of the structure around the site of cleavage by the carboxyl-terminal processing protease for D1 precursor protein of the photosystem II reaction center (1995), J. Biol. Chem., 270, 10711-10716.
[Chaal 1998] Chaal, B.K.; Mould, R.M.; Barbrook, A.C.; Grays, J.C.; Howe, C.J. Characterization of a cDNA encoding the thylakoid processing peptidase from Arabidopsis thaliana. Implications for the origin and catalytic mechanism of the enzyme (1998), J. Biol. Chem., 273, 689-692.
[Spetea 1999] Spetea, C.; Hundal, T.; Lohmann, F.; Andersson, B. GTP bound to chloroplast thylakoid membranes is required for light-induced, multienzyme degradation of the photosystem II D1 protein (1999), Proc. Natl. Acad. Sci. USA, 96, 6547-6552.
[Kanervo 2003] Kanervo, E.; Spetea, C.; Nishiyama, Y.; Murata, N.; Andersson, B.; Aro, E.M. Dissecting a cyanobacterial proteolytic system: efficiency in inducing degradation of the D1 protein of photosystem II in cyanobacteria and plants (2003), Biochim. Biophys. Acta, 1607, 131-140.
[Spetea 2000] Spetea, C.; Keren, N.; Hundal, T.; Doan, J.M.; Ohad, I.; Andersson, B. GTP enhances the degradation of the photosystem II D1 protein irrespective of its conformational heterogeneity at the Q(B) site (2000), J. Biol. Chem., 275, 7205-7211.
[Richter 2003] Richter, S.; Lamppa, G.K. Structural properties of the chloroplast stromal processing peptidase required for its function in transit peptide removal (2003), J. Biol. Chem., 278, 39497-39502.
[Ivleva 2000] Ivleva, N.B.; Shestakov, S.V.; Pakrasi, H.B. The carboxyl-terminal extension of the precursor D1 protein of photosystem II is required for optimal photosynthetic performance of the cyanobacterium Synechocystis sp. PCC 6803 (2000), Plant Physiol., 124, 1403-1412.
[Tadokoro 2004] Tadokoro, A.; Hayashi, H.; Kishimoto, T.; Makino, Y.; Fujisaki, S.; Nishimura, Y. Interaction of the Escherichia coli lipoprotein NlpI with periplasmic Prc (Tsp) protease (2004), J. Biochem., 135, 185-191.
[Richter 2005] Richter, S.; Zhong, R.; Lamppa, G. Function of the stromal processing peptidase in the chloroplast import pathway (2005), Physiol. Plant., 123, 362-368.
[Duff 2007] Duff, S.M.; Chen, Y.S.; Fabbri, B.J.; Yalamanchili, G.; Hamper, B.C.; Walker, D.M.; Brookfield, F.A.; Boyd, E.A.; Ashton, M.R.; Yarnold, C.J.; CaJacob, C.A. The carboxyterminal processing protease of D1 protein: herbicidal activity of novel inhibitors of the recombinant and native spinach enzymes (2007), Pestic. Biochem. Physiol., 88, 1-13.
[Zhang 2011] Zhang, W.; Li, H.; Li, W.; Yang, Y.; Feng, L.; Liu, Y.; Qi, C. Screening for inhibitors of plant protease D1 using novel monoclonal antibodies directed against its carboxyl terminal (2011), Hybridoma, 30, 223-227.
[Yokono 2012] Yokono, M.; Tomo, T.; Nagao, R.; Ito, H.; Tanaka, A.; Akimoto, S. Alterations in photosynthetic pigments and amino acid composition of D1 protein change energy distribution in photosystem II (2012), Biochim. Biophys. Acta, 1817, 754-759.
[Che 2013] Che, Y.; Fu, A.; Hou, X.; McDonald, K.; Buchanan, B.B.; Huang, W.; Luan, S. C-terminal processing of reaction center protein D1 is essential for the function and assembly of photosystem II in Arabidopsis (2013), Proc. Natl. Acad. Sci. USA, 110, 16247-16252.